# protein pitchfork
KEGG ortholog K25393
Symbol: PIFO

[Functional classification]
KEGG Orthology (KO) > Brite Hierarchies > Protein families: signaling and cellular processes > Cilium and associated proteins
Cilium and associated proteins > Primary cilia and associated proteins > Other primary cilia associated proteins

[Genes in model organisms]
Homo sapiens (human): CIMAP3
Mus musculus (house mouse): Cimap3
Rattus norvegicus (rat): Cimap3

[References]
Kinzel D et al. Pitchfork regulates primary cilia disassembly and left-right asymmetry. Dev Cell 19:66-77 (2010) PMID:20643351
